Working model for the ageing-related changes in CX3CL1/CX3CR1 regulation
Age-Related Changes in Neuron–Microglia Interaction Mediated by Fractalkine Under Inflammatory Conditions. Rommy von Bernhardi, et al. Int J Mol Sci. 2025 Dec;26(23). PMC12692065, F6

Working model for the ageing-related changes in CX3CL1/CX3CR1 regulation. The CX3CL1 pathway is critical for neuron–microglia crosstalk and the regulation of microglial activation. The number of “+” shows the abundance of CX3CL1 and CX3CR1 at the different age groups; in black, the control unstimulated condition, in red, the effect of inflammatory conditions (LPS treatment and SRA−/− mice); in green, the regulation by TGFβ on the effect inflammation
